Relations of Homo sapiens MIOX in HumanCyc, through Pathway Commons
These relations were computed from reaction records, so a cited paper may support only one of the underlying steps.

MIOX catalyses a step that follows the step catalysed by BPNT2; GDE1 [PMID 10760272, 12576545, 15504367, 16472945, 18364358]; IMPA1 [PMID 1377913, 2906139, 9322233, 15504367, 17068342, 18364358]; IMPA2 [PMID 1377913, 2906139, 9322233, 15504367, 17068342, 18364358]; SLC2A13 [PMID 11500374, 12750891, 15504367, 18364358]; SLC5A11 [PMID 1372904, 7537337, 7789985, 12039040, 12133831, 12748858 and 2 more]; SLC5A3 [PMID 1372904, 7537337, 7789985, 12039040, 12133831, 12748858 and 3 more].
MIOX catalyses a step that precedes the step catalysed by AKR1A1 [PMID 1748675, 7669785, 15504367].
MIOX controls consumption of myo-inositol [PMID 15504367, 18364358].
MIOX controls production of aldehydo-D-glucuronate.